Relations of Homo sapiens MAILR in Comparative Toxicogenomics Database, through Pathway Commons

MAILR is affected by Aflatoxin B2 alpha [PMID 30157460]; benzo[a]pyrene [PMID 30157460]; entinostat [PMID 26272509]; methotrexate [PMID 24449571]; panobinostat [PMID 26272509]; phenylmercury acetate [PMID 26272509]; valproic acid [PMID 26272509, 28001369].